Reaction: Iminoaspartate + dihydroxyacetone phosphate = quinolinate + phosphate
Not balanced or not checked.

The same reaction in each source database:
- ModelSEED: Glycerone-phosphate + Iminoaspartate = Phosphate + Quinolinate

Names: QUINOLINATE-SYNTHA-RXN; reac_598

Source identifiers: ModelSEED rxn30754
MetaNetX MNXR179389
